Regulatory functions of various MADS-box TFs in enhancing salinity tolerance across different plant species
Roles of MADS-box transcription factors in plant responses to abiotic and biotic stresses. Na Liu, et al. Plant Commun. 2026 Apr 13;7(4). PMC13084090, F2

Regulatory functions of various MADS-box TFs in enhancing salinity tolerance across different plant species.In Arabidopsis, AGL16 regulates ABA biosynthesis, enhancing the activation of stress-responsive genes while suppressing a range of abiotic stress-responsive genes to maintain ion homeostasis and cope effectively with salinity stress. AGL21 functions as a negative modulator of seed germination and post-germination growth by influencing ABI5 expression. AGL21-overexpression (AGL21-OE) plants exhibit heightened sensitivity to ABA and salt stress. In rice, overexpression of OsMADS27 significantly improves salinity tolerance by regulating ion homeostasis, reactive oxygen species (ROS) balance, and nitrate accumulation. OsSLR1 interacts with OsABI5 and OsMADS27, leading to elevated endogenous ABA levels and enhanced sensitivity to exogenous ABA. OsMADS25 boosts salinity tolerance primarily through an ABA-mediated pathway by increasing ROS-scavenging capacity and proline accumulation. OsMADS25 regulates key salt stress-responsive genes, including OsABI5, OsNAC6, and OsDREB2A, and activates auxin signaling via OsYUC4. In tomato, elevated expression of SlMBP11 improves salt stress tolerance, as evidenced by reduced electrolyte leakage and MDA content, together with enhanced water retention and chlorophyll levels. In contrast, SlMBP8 functions as a negative regulator in high-salinity signaling pathways. In pepper, CaMADS overexpression results in improved germination rates, increased green cotyledon percentages, higher fresh weight, and longer root lengths. Conversely, CaMADS-silenced plants exhibit increased electrolyte leakage, reduced chlorophyll content, and elevated MDA levels. Finally, in ginkgo, overexpression of GbMADS9 enhances the activities of antioxidant enzymes (SOD, APX, and CAT) under osmotic stress, conferring increased osmotic tolerance
